Compound: BMS 379224
KEGG compound C14817

## Properties
  Formula: C23H20F2N5O5PS
  Exact mass: 547.0891
  Mol weight: 547.471

## Pathways
  Antifungal agents (map07026)

## Cross-references
  PubChem: 17395815
  ChEBI: 34549
  NIKKAJI: J2.789.459C
